(R)-pantothenate biosynthesis in Shewanella woodyi (strain ATCC 51908 / MS32)

Class: Cofactor biosynthesis

Sub-pathway: (R)-pantoate from 3-methyl-2-oxobutanoate
Step 1 of 2: 3-methyl-2-oxobutanoate hydroxymethyltransferase, gene panB (Swoo_3802), UniProt B1KEP6, EC 2.1.2.11
  (6R)-5,10-methylene-5,6,7,8-tetrahydrofolate + 3-methyl-2-oxobutanoate + H2O = 2-dehydropantoate + (6S)-5,6,7,8-tetrahydrofolate [RHEA:11824]
  Cofactors: Mg(2+)
  Location: Cytoplasm
  Evidence for the pathway: by sequence model

Sub-pathway: (R)-pantothenate from (R)-pantoate and beta-alanine
Step 1 of 1: Pantothenate synthetase, gene panC (Swoo_3803), UniProt B1KEP7, EC 6.3.2.1
  (R)-pantoate + beta-alanine + ATP = (R)-pantothenate + AMP + diphosphate + H(+) [RHEA:10912]
  Location: Cytoplasm
  Function: Catalyzes the condensation of pantoate with beta-alanine in an ATP-dependent reaction via a pantoyl-adenylate intermediate.
  Evidence for the pathway: by sequence model
